Caption: A proposed model for the regulation of SBP2 subcellular localization and function. (A) Under normal conditions, the majority of the SBP2 pool is localized within the cytoplasm, at ribosomal sites, where it functions as part of the Sec incorporation complex. SBP2 contains functional NLS that mediates its nuclear translocation to potentially bind SECIS-containing mRNAs. This may trigger exposure of the NES, which would lead to rapid nuclear export of SBP2 via the CRM1 pathway and restore the ribosomal steady-state levels of SBP2. (B) During oxidative stress, redox-sensitive cysteine residues within SBP2 become oxidized to disulfide linkages (S-S) and/or form glutathione-mixed disulfides (S-SG), leading to a conformational change, disrupting its ribosomal localization and triggering its nuclear translocation. The lack of sufficient reducing equivalents maintains SBP2 in an oxidized state which masks the NES, inhibiting its export and leading to its nuclear retention and inhibition of selenoprotein synthesis. (C) During the cell recovery phase, Trx and Grx relocate to the nucleus and reduce SBP2, leading to exposure of the NES and promoting CRM1-dependent nuclear export. In the cytoplasm, reassembly of SBP2-containing translationally active ribosomal complexes takes place and synthesis of selenoproteins can commence.
Paper: The Redox State of SECIS Binding Protein 2 Controls Its Localization and Selenocysteine Incorporation Function. Laura V. Papp, et al. Mol Cell Biol. 2006 Jul;26(13):4895-4910. PMC1489162, F8
Pathway figure: A proposed model for the regulation of SBP2 subcellular localization and function
